Organism: Bartonella bacilliformis (strain ATCC 35685 / KC583 / Herrer 020/F12,63)

Sub-pathway: riboflavin from 2-hydroxy-3-oxobutyl phosphate and 5-amino-6-(D-ribitylamino)uracil
Step 1 of 2: 6,7-dimethyl-8-ribityllumazine synthase, gene ribH (BARBAKC583_0633), UniProt A1USI4, EC 2.5.1.78
  (2S)-2-hydroxy-3-oxobutyl phosphate + 5-amino-6-(D-ribitylamino)uracil = 6,7-dimethyl-8-(1-D-ribityl)lumazine + phosphate + 2 H2O + H(+) [RHEA:26152]
  Function: Catalyzes the formation of 6,7-dimethyl-8-ribityllumazine by condensation of 5-amino-6-(D-ribitylamino)uracil with 3,4-dihydroxy-2-butanone 4-phosphate. This is the penultimate step in the biosynthesis of riboflavin.
  Evidence for the pathway: by sequence model

Pathway: riboflavin biosynthesis (cofactor biosynthesis) in Bartonella bacilliformis (strain ATCC 35685 / KC583 / Herrer 020/F12,63).
